MNXR206082: reaction in the MetaNetX namespace

Reaction: Misonidazole Glucuronide [side 1] = Misonidazole Glucuronide [side 2]
Mass and charge balanced. Transport between compartments.
Compounds:
- Misonidazole Glucuronide (MNXM1560681; vmhM:miso_glc), C13H18N3O10, charge -1, SMILES COCC(CN1C=CN=C1[N+](=O)[O-])O[C@@H]1O[C@H](C(=O)[O-])[C@@H](O)[C@H](O)[C@H]1O

The same reaction in each source database:
- VMH MISO_GLCt: Misonidazole Glucuronide [extracellular] => Misonidazole Glucuronide [cytosol]
- VMH MISO_GLCtex: Misonidazole Glucuronide [extracellular] => Misonidazole Glucuronide [periplasm]
